PathWhiz transport with no transporter recorded (Rattus norvegicus)

PE(20:1(11Z)/22:2(13Z,16Z)): Endoplasmic Reticulum Membrane <=> Mitochondrial Inner Membrane
PS(20:1(11Z)/22:4(7Z,10Z,13Z,16Z)): Endoplasmic Reticulum Membrane => Mitochondrial Inner Membrane
PE(20:1(11Z)/22:4(7Z,10Z,13Z,16Z)): Endoplasmic Reticulum Membrane <=> Mitochondrial Inner Membrane
PS(20:1(11Z)/22:5(4Z,7Z,10Z,13Z,16Z)): Endoplasmic Reticulum Membrane => Mitochondrial Inner Membrane
PE(20:1(11Z)/22:5(4Z,7Z,10Z,13Z,16Z)): Endoplasmic Reticulum Membrane <=> Mitochondrial Inner Membrane
PS(20:1(11Z)/22:5(7Z,10Z,13Z,16Z,19Z)): Endoplasmic Reticulum Membrane => Mitochondrial Inner Membrane
PE(20:1(11Z)/22:5(7Z,10Z,13Z,16Z,19Z)): Endoplasmic Reticulum Membrane <=> Mitochondrial Inner Membrane
PS(20:1(11Z)/22:6(4Z,7Z,10Z,13Z,16Z,19Z)): Endoplasmic Reticulum Membrane => Mitochondrial Inner Membrane
PE(20:1(11Z)/22:6(4Z,7Z,10Z,13Z,16Z,19Z)): Endoplasmic Reticulum Membrane <=> Mitochondrial Inner Membrane
PS(20:1(11Z)/24:0): Endoplasmic Reticulum Membrane => Mitochondrial Inner Membrane
PE(20:1(11Z)/24:0): Endoplasmic Reticulum Membrane <=> Mitochondrial Inner Membrane
PS(20:1(11Z)/24:1(15Z)): Endoplasmic Reticulum Membrane => Mitochondrial Inner Membrane
PE(20:1(11Z)/24:1(15Z)): Endoplasmic Reticulum Membrane <=> Mitochondrial Inner Membrane
PS(20:2(11Z,14Z)/20:2(11Z,14Z)): Endoplasmic Reticulum Membrane => Mitochondrial Inner Membrane
PE(20:2(11Z,14Z)/20:2(11Z,14Z)): Endoplasmic Reticulum Membrane <=> Mitochondrial Inner Membrane
PS(20:2(11Z,14Z)/20:3(5Z,8Z,11Z)): Endoplasmic Reticulum Membrane => Mitochondrial Inner Membrane
PE(20:2(11Z,14Z)/20:3(5Z,8Z,11Z)): Endoplasmic Reticulum Membrane <=> Mitochondrial Inner Membrane
PS(20:2(11Z,14Z)/20:3(8Z,11Z,14Z)): Endoplasmic Reticulum Membrane => Mitochondrial Inner Membrane
PE(20:2(11Z,14Z)/20:3(8Z,11Z,14Z)): Endoplasmic Reticulum Membrane <=> Mitochondrial Inner Membrane
PS(20:2(11Z,14Z)/20:4(5Z,8Z,11Z,14Z)): Endoplasmic Reticulum Membrane => Mitochondrial Inner Membrane
PE(20:2(11Z,14Z)/20:4(5Z,8Z,11Z,14Z)): Endoplasmic Reticulum Membrane <=> Mitochondrial Inner Membrane
PS(20:2(11Z,14Z)/20:4(8Z,11Z,14Z,17Z)): Endoplasmic Reticulum Membrane => Mitochondrial Inner Membrane
PE(20:2(11Z,14Z)/20:4(8Z,11Z,14Z,17Z)): Endoplasmic Reticulum Membrane <=> Mitochondrial Inner Membrane
PS(20:2(11Z,14Z)/20:5(5Z,8Z,11Z,14Z,17Z)): Endoplasmic Reticulum Membrane => Mitochondrial Inner Membrane
PE(20:2(11Z,14Z)/20:5(5Z,8Z,11Z,14Z,17Z)): Endoplasmic Reticulum Membrane <=> Mitochondrial Inner Membrane
PS(20:2(11Z,14Z)/22:0): Endoplasmic Reticulum Membrane => Mitochondrial Inner Membrane
PE(20:2(11Z,14Z)/22:0): Endoplasmic Reticulum Membrane <=> Mitochondrial Inner Membrane
PS(20:2(11Z,14Z)/22:1(13Z)): Endoplasmic Reticulum Membrane => Mitochondrial Inner Membrane
PE(20:2(11Z,14Z)/22:1(13Z)): Endoplasmic Reticulum Membrane <=> Mitochondrial Inner Membrane
PS(20:2(11Z,14Z)/22:2(13Z,16Z)): Endoplasmic Reticulum Membrane => Mitochondrial Inner Membrane
PE(20:2(11Z,14Z)/22:2(13Z,16Z)): Endoplasmic Reticulum Membrane <=> Mitochondrial Inner Membrane
PS(20:2(11Z,14Z)/22:4(7Z,10Z,13Z,16Z)): Endoplasmic Reticulum Membrane => Mitochondrial Inner Membrane
PE(20:2(11Z,14Z)/22:4(7Z,10Z,13Z,16Z)): Endoplasmic Reticulum Membrane <=> Mitochondrial Inner Membrane
PS(20:2(11Z,14Z)/22:5(4Z,7Z,10Z,13Z,16Z)): Endoplasmic Reticulum Membrane => Mitochondrial Inner Membrane
PE(20:2(11Z,14Z)/22:5(4Z,7Z,10Z,13Z,16Z)): Endoplasmic Reticulum Membrane <=> Mitochondrial Inner Membrane
PS(20:2(11Z,14Z)/22:5(7Z,10Z,13Z,16Z,19Z)): Endoplasmic Reticulum Membrane => Mitochondrial Inner Membrane
PE(20:2(11Z,14Z)/22:5(7Z,10Z,13Z,16Z,19Z)): Endoplasmic Reticulum Membrane <=> Mitochondrial Inner Membrane
PS(20:2(11Z,14Z)/22:6(4Z,7Z,10Z,13Z,16Z,19Z)): Endoplasmic Reticulum Membrane => Mitochondrial Inner Membrane
PE(20:2(11Z,14Z)/22:6(4Z,7Z,10Z,13Z,16Z,19Z)): Endoplasmic Reticulum Membrane <=> Mitochondrial Inner Membrane
PS(20:2(11Z,14Z)/24:0): Endoplasmic Reticulum Membrane => Mitochondrial Inner Membrane
PE(20:2(11Z,14Z)/24:0): Endoplasmic Reticulum Membrane <=> Mitochondrial Inner Membrane
PS(20:2(11Z,14Z)/24:1(15Z)): Endoplasmic Reticulum Membrane => Mitochondrial Inner Membrane
PE(20:2(11Z,14Z)/24:1(15Z)): Endoplasmic Reticulum Membrane <=> Mitochondrial Inner Membrane
PS(20:3(5Z,8Z,11Z)/20:3(5Z,8Z,11Z)): Endoplasmic Reticulum Membrane => Mitochondrial Inner Membrane
PE(20:3(5Z,8Z,11Z)/20:3(5Z,8Z,11Z)): Endoplasmic Reticulum Membrane <=> Mitochondrial Inner Membrane
PS(20:3(5Z,8Z,11Z)/20:3(8Z,11Z,14Z)): Endoplasmic Reticulum Membrane => Mitochondrial Inner Membrane
PE(20:3(5Z,8Z,11Z)/20:3(8Z,11Z,14Z)): Endoplasmic Reticulum Membrane <=> Mitochondrial Inner Membrane
PS(20:3(5Z,8Z,11Z)/20:4(5Z,8Z,11Z,14Z)): Endoplasmic Reticulum Membrane => Mitochondrial Inner Membrane
PE(20:3(5Z,8Z,11Z)/20:4(5Z,8Z,11Z,14Z)): Endoplasmic Reticulum Membrane <=> Mitochondrial Inner Membrane
PS(20:3(5Z,8Z,11Z)/20:4(8Z,11Z,14Z,17Z)): Endoplasmic Reticulum Membrane => Mitochondrial Inner Membrane
PE(20:3(5Z,8Z,11Z)/20:4(8Z,11Z,14Z,17Z)): Endoplasmic Reticulum Membrane <=> Mitochondrial Inner Membrane
PS(20:3(5Z,8Z,11Z)/20:5(5Z,8Z,11Z,14Z,17Z)): Endoplasmic Reticulum Membrane => Mitochondrial Inner Membrane
PE(20:3(5Z,8Z,11Z)/20:5(5Z,8Z,11Z,14Z,17Z)): Endoplasmic Reticulum Membrane <=> Mitochondrial Inner Membrane
PS(20:3(5Z,8Z,11Z)/22:0): Endoplasmic Reticulum Membrane => Mitochondrial Inner Membrane
PE(20:3(5Z,8Z,11Z)/22:0): Endoplasmic Reticulum Membrane <=> Mitochondrial Inner Membrane
PS(20:3(5Z,8Z,11Z)/22:1(13Z)): Endoplasmic Reticulum Membrane => Mitochondrial Inner Membrane
PE(20:3(5Z,8Z,11Z)/22:1(13Z)): Endoplasmic Reticulum Membrane <=> Mitochondrial Inner Membrane
PS(20:3(5Z,8Z,11Z)/22:2(13Z,16Z)): Endoplasmic Reticulum Membrane => Mitochondrial Inner Membrane
PE(20:3(5Z,8Z,11Z)/22:2(13Z,16Z)): Endoplasmic Reticulum Membrane <=> Mitochondrial Inner Membrane
PS(20:3(5Z,8Z,11Z)/22:4(7Z,10Z,13Z,16Z)): Endoplasmic Reticulum Membrane => Mitochondrial Inner Membrane
PE(20:3(5Z,8Z,11Z)/22:4(7Z,10Z,13Z,16Z)): Endoplasmic Reticulum Membrane <=> Mitochondrial Inner Membrane
PS(20:3(5Z,8Z,11Z)/22:5(4Z,7Z,10Z,13Z,16Z)): Endoplasmic Reticulum Membrane => Mitochondrial Inner Membrane
PE(20:3(5Z,8Z,11Z)/22:5(4Z,7Z,10Z,13Z,16Z)): Endoplasmic Reticulum Membrane <=> Mitochondrial Inner Membrane
PS(20:3(5Z,8Z,11Z)/22:5(7Z,10Z,13Z,16Z,19Z)): Endoplasmic Reticulum Membrane => Mitochondrial Inner Membrane
PE(20:3(5Z,8Z,11Z)/22:5(7Z,10Z,13Z,16Z,19Z)): Endoplasmic Reticulum Membrane <=> Mitochondrial Inner Membrane
PS(20:3(5Z,8Z,11Z)/22:6(4Z,7Z,10Z,13Z,16Z,19Z)): Endoplasmic Reticulum Membrane => Mitochondrial Inner Membrane
PE(20:3(5Z,8Z,11Z)/22:6(4Z,7Z,10Z,13Z,16Z,19Z)): Endoplasmic Reticulum Membrane <=> Mitochondrial Inner Membrane
PS(20:3(5Z,8Z,11Z)/24:0): Endoplasmic Reticulum Membrane => Mitochondrial Inner Membrane
PE(20:3(5Z,8Z,11Z)/24:0): Endoplasmic Reticulum Membrane <=> Mitochondrial Inner Membrane
PS(20:3(5Z,8Z,11Z)/24:1(15Z)): Endoplasmic Reticulum Membrane => Mitochondrial Inner Membrane
PE(20:3(5Z,8Z,11Z)/24:1(15Z)): Endoplasmic Reticulum Membrane <=> Mitochondrial Inner Membrane
PS(20:3(8Z,11Z,14Z)/20:3(8Z,11Z,14Z)): Endoplasmic Reticulum Membrane => Mitochondrial Inner Membrane
PE(20:3(8Z,11Z,14Z)/20:3(8Z,11Z,14Z)): Endoplasmic Reticulum Membrane <=> Mitochondrial Inner Membrane
PS(20:3(8Z,11Z,14Z)/20:4(5Z,8Z,11Z,14Z)): Endoplasmic Reticulum Membrane => Mitochondrial Inner Membrane
PE(20:3(8Z,11Z,14Z)/20:4(5Z,8Z,11Z,14Z)): Endoplasmic Reticulum Membrane <=> Mitochondrial Inner Membrane
PS(20:3(8Z,11Z,14Z)/20:4(8Z,11Z,14Z,17Z)): Endoplasmic Reticulum Membrane => Mitochondrial Inner Membrane
PE(20:3(8Z,11Z,14Z)/20:4(8Z,11Z,14Z,17Z)): Endoplasmic Reticulum Membrane <=> Mitochondrial Inner Membrane
PS(20:3(8Z,11Z,14Z)/20:5(5Z,8Z,11Z,14Z,17Z)): Endoplasmic Reticulum Membrane => Mitochondrial Inner Membrane
PE(20:3(8Z,11Z,14Z)/20:5(5Z,8Z,11Z,14Z,17Z)): Endoplasmic Reticulum Membrane <=> Mitochondrial Inner Membrane
PS(20:3(8Z,11Z,14Z)/22:0): Endoplasmic Reticulum Membrane => Mitochondrial Inner Membrane
PE(20:3(8Z,11Z,14Z)/22:0): Endoplasmic Reticulum Membrane <=> Mitochondrial Inner Membrane
PS(20:3(8Z,11Z,14Z)/22:1(13Z)): Endoplasmic Reticulum Membrane => Mitochondrial Inner Membrane
PE(20:3(8Z,11Z,14Z)/22:1(13Z)): Endoplasmic Reticulum Membrane <=> Mitochondrial Inner Membrane
PS(20:3(8Z,11Z,14Z)/22:2(13Z,16Z)): Endoplasmic Reticulum Membrane => Mitochondrial Inner Membrane
PE(20:3(8Z,11Z,14Z)/22:2(13Z,16Z)): Endoplasmic Reticulum Membrane <=> Mitochondrial Inner Membrane
PS(20:3(8Z,11Z,14Z)/22:4(7Z,10Z,13Z,16Z)): Endoplasmic Reticulum Membrane => Mitochondrial Inner Membrane
PE(20:3(8Z,11Z,14Z)/22:4(7Z,10Z,13Z,16Z)): Endoplasmic Reticulum Membrane <=> Mitochondrial Inner Membrane
PS(20:3(8Z,11Z,14Z)/22:5(4Z,7Z,10Z,13Z,16Z)): Endoplasmic Reticulum Membrane => Mitochondrial Inner Membrane